Glycolysis
Source: PathBank, through Pathway Commons. Organism: Homo sapiens.
These relations were computed from reaction records, so a cited paper may support only one of the underlying steps.

Binary relations derived from the pathway's reactions:
ALDOA catalyses a step that precedes the step catalysed by GAPDH [PMID 183598, 2649152, 2793178, 3170585, 3355497, 6696436 and 5 more]; TPI1 [PMID 999838, 2649152, 3355497, 6434534, 6696436, 7717389 and 2 more].
BPGM catalyses a step that precedes the step catalysed by GAPDH [PMID 10714828, 15949708, 17052986]; PANK1, PGAM2, PGM2L1; PGAM1 [PMID 254224, 15949708, 17052986, 28245076, 28245077]; PGK1 [PMID 254224, 15949708, 17052986, 18463139, 21045285, 28245076 and 1 more].
ENO1 catalyses a step that precedes the step catalysed by PGAM2 [PMID 1369209, 2543188]; PKLR [PMID 1369209, 1896471, 2040271, 2462567, 3126495, 3208766 and 9 more].
G6PC1 catalyses a step that precedes the step catalysed by GPI, HK2.
GALM catalyses a step that precedes the step catalysed by GCK, HK2.
GAPDH catalyses a step that precedes the step catalysed by ALDOA [PMID 2649152, 3170585]; BPGM [PMID 183598, 2793178, 3170585, 4555506, 5687724, 7144574 and 6 more]; PGM2L1 [PMID 183598, 2793178, 3170585, 7144574, 10714828, 17804405 and 3 more]; TPI1 [PMID 999838, 3170585].
GCK catalyses a step that precedes the step catalysed by GPI.
GNPDA1 catalyses a step that precedes the step catalysed by PFKL [PMID 2960695, 6444721, 6451249, 7825568, 8117307, 9438414 and 4 more].
GPI catalyses a step that precedes the step catalysed by G6PC1; PFKL [PMID 819039, 2241164, 8530082, 19064002, 22923583]; PFKM [PMID 819039, 2241164, 4241008, 8530082, 19064002].
HK2 catalyses a step that precedes the step catalysed by G6PC1; GPI [PMID 2241164, 8530082, 19064002].
PANK1 catalyses a step that precedes the step catalysed by BPGM, GAPDH, PGM2L1.
PFKL catalyses a step that precedes the step catalysed by ALDOA [PMID 2649152, 2960695, 3355497, 6444721, 6451249, 6696436 and 4 more]; PKLR [PMID 1735445, 1988962, 2355017, 6361812, 7892212].
PFKM catalyses a step that precedes the step catalysed by ALDOA [PMID 2649152, 2960695, 3355497, 4241008, 6444721, 6451249 and 4 more].
PGAM1 catalyses a step that precedes the step catalysed by BPGM [PMID 254224, 15949708, 17052986, 28245076, 28245077]; PANK1, PGAM2; PGK1 [PMID 254224, 2543188, 15949708, 17052986, 18463139, 28245076 and 1 more].
PGAM2 catalyses a step that precedes the step catalysed by BPGM, PANK1, PGAM1; ENO1 [PMID 1369209, 2462567, 2543188, 2846554, 3208766, 3529090 and 6 more]; PGK1 [PMID 2543188, 18463139].
PGK1 catalyses a step that precedes the step catalysed by BPGM [PMID 254224, 8440681, 15949708, 17052986, 18463139, 21045285 and 2 more]; GAPDH [PMID 3170585, 10714828, 18463139]; PGM2L1 [PMID 18463139].
PGM2L1 catalyses a step that precedes the step catalysed by BPGM [PMID 21045285]; PANK1; PGAM1, PGAM2 [PMID 2543188, 2846554, 4827367, 8447317, 15710582, 17804405 and 1 more]; PGK1 [PMID 18463139].
PKLR catalyses a step that precedes the step catalysed by ENO1, GCK; PFKL [PMID 1735445, 1988962, 2355017, 6361812, 7892212].
TPI1 catalyses a step that precedes the step catalysed by ALDOA [PMID 999838, 2649152]; GAPDH [PMID 999838, 3170585].
Glyceric acid 1,3-biphosphate is consumed under control of BPGM, GAPDH.
Each of ATP, ADP, pyruvic acid is consumed under control of PKLR.
Each of NAD(+), NADH, phosphoric acid is consumed under control of GAPDH.
alpha-D-glucosamine 6-phosphate is consumed under control of GNPDA1 [PMID 9438414, 12616532, 12965206].
beta-D-glucose is consumed under control of GALM, HK2.
keto-D-fructose 6-phosphate is consumed under control of GPI, PFKL, PFKM.
D-glucopyranose 1-phosphate is consumed under control of G6PC1.
dihydroxyacetone phosphate is consumed under control of TPI1.
keto-D-fructose 1,6-bisphosphate is consumed under control of ALDOA.
3-phosphoglyceric acid is consumed under control of BPGM, PANK1, PGAM1, PGAM2, PGK1.
glyceraldehyde 3-phosphate is consumed under control of GAPDH, TPI1.
Each of beta-D-glucose 6-phosphate, D-glucopyranose 6-phosphate is consumed under control of GPI.
2,3-bisphospho-D-glyceric acid is consumed under control of BPGM, PGAM1.
2-phospho-D-glyceric acid is consumed under control of ENO1, PGAM2.
alpha-D-glucose is consumed under control of GALM [PMID 12753898]; GCK [PMID 1502186, 1545870, 1570017, 1871135, 7150652, 8325892 and 8 more]; HK1 [PMID 1871135, 7150652, 7655856, 8325892, 8786021, 9493266 and 5 more]; HK2 [PMID 1871135, 7150652, 8325892, 8786021, 9493266, 11780755 and 3 more].
D-glucopyranose is consumed under control of HK2 [PMID 2177945, 21177945].
phosphoenolpyruvic acid is consumed under control of ENO1, PKLR.
Glyceric acid 1,3-biphosphate is used to produce 2,3-bisphospho-D-glyceric acid, NAD(+), glyceraldehyde 3-phosphate, phosphoric acid.
Each of ATP, pyruvic acid is used to produce ADP, phosphoenolpyruvic acid.
Each of NAD(+), phosphoric acid is used to produce Glyceric acid 1,3-biphosphate, NADH.
beta-D-glucose is used to produce alpha-D-glucose, beta-D-glucose 6-phosphate.
keto-D-fructose 6-phosphate is used to produce D-glucopyranose 6-phosphate, beta-D-glucose 6-phosphate, keto-D-fructose 1,6-bisphosphate.
D-glucopyranose 1-phosphate is used to produce D-glucopyranose.
dihydroxyacetone phosphate is used to produce glyceraldehyde 3-phosphate.
ADP is used to produce 3-phosphoglyceric acid, ATP, pyruvic acid.
keto-D-fructose 1,6-bisphosphate is used to produce dihydroxyacetone phosphate, glyceraldehyde 3-phosphate.
NADH is used to produce NAD(+), glyceraldehyde 3-phosphate, phosphoric acid.
3-phosphoglyceric acid is used to produce 2,3-bisphospho-D-glyceric acid, 2-phospho-D-glyceric acid, Glyceric acid 1,3-biphosphate.
glyceraldehyde 3-phosphate is used to produce Glyceric acid 1,3-biphosphate, NADH, dihydroxyacetone phosphate.
Each of beta-D-glucose 6-phosphate, D-glucopyranose 6-phosphate is used to produce keto-D-fructose 6-phosphate.
2,3-bisphospho-D-glyceric acid is used to produce 3-phosphoglyceric acid, Glyceric acid 1,3-biphosphate.
2-phospho-D-glyceric acid is used to produce 3-phosphoglyceric acid, phosphoenolpyruvic acid.
alpha-D-glucose is used to produce D-glucopyranose 6-phosphate, beta-D-glucose.
D-glucopyranose is used to produce D-glucopyranose 6-phosphate.
phosphoenolpyruvic acid is used to produce 2-phospho-D-glyceric acid, ATP, pyruvic acid.
Each of ALDOA, TPI1 controls production of dihydroxyacetone phosphate, glyceraldehyde 3-phosphate.
BPGM controls production of 2,3-bisphospho-D-glyceric acid, 3-phosphoglyceric acid, Glyceric acid 1,3-biphosphate.
ENO1 controls production of 2-phospho-D-glyceric acid, phosphoenolpyruvic acid.
G6PC1 controls production of D-glucopyranose [PMID 8211187, 8407995, 9497333, 10078553, 11297555, 12370122 and 3 more].
GALM controls production of beta-D-glucose [PMID 12753898]; alpha-D-glucose.
GAPDH controls production of Glyceric acid 1,3-biphosphate, NAD(+), NADH, glyceraldehyde 3-phosphate, phosphoric acid.
GPI controls production of D-glucopyranose 6-phosphate, beta-D-glucose 6-phosphate, keto-D-fructose 6-phosphate.
HK2 controls production of beta-D-glucose 6-phosphate; D-glucopyranose 6-phosphate [PMID 2177945, 21177945].
Each of PANK1, PGK1 controls production of Glyceric acid 1,3-biphosphate.
PFKM controls production of keto-D-fructose 1,6-bisphosphate.
PGAM1 controls production of 2,3-bisphospho-D-glyceric acid, 3-phosphoglyceric acid.
PGAM2 controls production of 2-phospho-D-glyceric acid, 3-phosphoglyceric acid.
PGM2L1 controls production of alpha-D-glucose 1,6-bisphosphate [PMID 17804405, 18927083].
PKLR controls production of ADP, ATP, phosphoenolpyruvic acid, pyruvic acid.
Glyceric acid 1,3-biphosphate reacts with NADH.
ATP reacts with pyruvic acid.
NAD(+) reacts with glyceraldehyde 3-phosphate, phosphoric acid.
ADP reacts with phosphoenolpyruvic acid.
3-phosphoglyceric acid reacts with phosphate(3-).
glyceraldehyde 3-phosphate reacts with phosphoric acid.

Genes (20): ALDOA, BPGM, ENO1, G6PC1, GALM, GAPDH, GCK, GNPDA1, GPI, HK1, HK2, PANK1, PFKL, PFKM, PGAM1, PGAM2, PGK1, PGM2L1, PKLR, TPI1
Small molecules (24): 2,3-bisphospho-D-glyceric acid; 2-phospho-D-glyceric acid; 3-phosphoglyceric acid; ADP; ATP; D-glucopyranose; D-glucopyranose 1-phosphate; D-glucopyranose 6-phosphate; Glyceric acid 1,3-biphosphate; NAD(+); NADH; alpha-D-glucosamine 6-phosphate; alpha-D-glucose; alpha-D-glucose 1,6-bisphosphate; beta-D-glucose; beta-D-glucose 6-phosphate; dihydroxyacetone phosphate; glyceraldehyde 3-phosphate; keto-D-fructose 1,6-bisphosphate; keto-D-fructose 6-phosphate; phosphate(3-); phosphoenolpyruvic acid; phosphoric acid; pyruvic acid